Complex: Bi4p/Nam2p complex
Organism: Saccharomyces cerevisiae S288C
Source: CYC2008 curated catalogue

Subunits:
BI4
NAM2

Method: Two-hybrid
References: PMID 11142386